N-(4-hydroxyphenyl)arachidonylamide
Mus musculus, Comparative Toxicogenomics Database, MeSH C107594

Interactions in context:
- [N-(4-hydroxyphenyl)arachidonylamide binds to and results in increased activity of CNR1 protein] which affects the expression of FOS protein (PMID 15280883)

Effects on cell and tissue processes:
- N-(4-hydroxyphenyl)arachidonylamide affects the reaction [BDNF protein affects chemical synaptic transmission, postsynaptic], in CA1 Region, Hippocampal (PMID 30334291)
- N-(4-hydroxyphenyl)arachidonylamide inhibits the reaction [Glutamic Acid results in increased ferroptosis], in Hippocampus, Neurons, Cell Line (PMID 31104297)
